# Receptor
Organism: Homo sapiens
Source: CellCellInteractions, mainclass

Members (1817):
ABCA1, ABCA12, ABCA7, ABCC8, ABCC9, ABCG5, ABCG8, ACE2, ACKR1, ACKR2, ACKR3, ACKR4, ACVR1, ACVR1B, ACVR1C, ACVR2A, ACVR2B, ACVRL1, ADAM10, ADAM11, ADAM15, ADAM17, ADAM2, ADAM22, ADAM23, ADAM9, ADCYAP1R1, ADGRA1, ADGRA2, ADGRA3, ADGRB1, ADGRB2, ADGRB3, ADGRD1, ADGRD2, ADGRE1, ADGRE2, ADGRE3, ADGRE5, ADGRF1, ADGRF2P, ADGRF3, ADGRF4, ADGRF5, ADGRG1, ADGRG2, ADGRG3, ADGRG4, ADGRG5, ADGRG6
ADGRG7, ADGRL1, ADGRL2, ADGRL3, ADGRL4, ADGRV1, ADIPOQ, ADIPOR1, ADIPOR2, ADORA1, ADORA2A, ADORA2B, ADORA3, ADRA1A, ADRA1B, ADRA1D, ADRA2A, ADRA2B, ADRA2C, ADRB1, ADRB2, ADRB3, AGER, AGRN, AGTR1, AGTR2, AGTRAP, AHR, AIP, ALCAM, ALK, ALPG, ALPI, ALPP, AMHR2, AMN, AMOT, ANKAR, ANPEP, ANTXR1, ANTXR2, ANTXRL, ANXA2, ANXA9, AOC1, AOC2, AOC3, APLNR, APLP1, APOBR
APOE, APP, AQP1, AR, ASGR1, ASGR2, ASTL, ATP1B1, ATP1B3, ATP6AP2, ATRN, ATRNL1, AVPR1A, AVPR1B, AVPR2, AXL, BAMBI, BCAM, BDKRB1, BDKRB2, BMPR1A, BMPR1B, BMPR2, BRS3, BSG, BST1, BTLA, BTN1A1, BTNL2, C3AR1, C5AR1, C5AR2, CACNA1A, CACNB1, CACNG2, CACNG3, CACNG4, CACNG5, CACNG7, CACNG8, CADM1, CALCR, CALCRL, CASR, CCKAR, CCKBR, CCR1, CCR10, CCR2, CCR3
CCR4, CCR5, CCR6, CCR7, CCR8, CCR9, CCRL2, CD14, CD151, CD160, CD163, CD163L1, CD1D, CD2, CD200R1, CD226, CD244, CD247, CD27, CD276, CD28, CD300A, CD300C, CD320, CD33, CD36, CD3D, CD3E, CD3G, CD4, CD40, CD40LG, CD44, CD46, CD47, CD48, CD5, CD55, CD58, CD5L, CD6, CD69, CD7, CD70, CD72, CD74, CD79A, CD79B, CD80, CD84
CD86, CD8A, CD8B, CD9, CD93, CDH1, CDH13, CDH2, CDH5, CEACAM8, CELSR1, CELSR2, CELSR3, CERCAM, CFI, CHRM1, CHRM2, CHRM3, CHRM4, CHRM5, CHRNA1, CHRNA10, CHRNA2, CHRNA3, CHRNA4, CHRNA5, CHRNA6, CHRNA7, CHRNA9, CHRNB1, CHRNB2, CHRNB3, CHRNB4, CHRND, CHRNE, CHRNG, CLDN3, CLDN4, CLEC1A, CLEC1B, CLEC2B, CLEC2D, CLEC4A, CLEC4E, CLEC4F, CLEC4M, CLEC5A, CLEC7A, CMKLR1, CMKLR2
CMTM1, CMTM2, CMTM3, CMTM4, CMTM5, CMTM6, CMTM7, CMTM8, CNR1, CNR2, CNTFR, CNTN1, CNTN2, CNTN3, CNTN4, CNTN5, CNTNAP1, COLEC12, COLQ, CR1, CR1L, CR2, CRB3, CRCP, CRHR1, CRHR2, CRIM1, CRLF1, CRLF2, CRTAM, CSF1, CSF1R, CSF2RA, CSF2RB, CSF3R, CSPG5, CUBN, CUL5, CX3CR1, CXADR, CXCL16, CXCR1, CXCR2, CXCR3, CXCR4, CXCR5, CXCR6, CYSLTR1, CYSLTR2, DAG1
DCC, DDR1, DDR2, DISP1, DISP3, DLL1, DLL3, DLL4, DMBT1, DNER, DPEP3, DPP10, DPP4, DPP6, DRD1, DRD2, DRD3, DRD4, DRD5, EBAG9, EBI3, EBP, ECSCR, EDA2R, EDAR, EDNRA, EDNRB, EFEMP1, EFEMP2, EFNA1, EFNA2, EFNA3, EFNA4, EFNA5, EFNB1, EFNB2, EFNB3, EGFR, EMP2, ENG, ENPP1, ENPP2, ENPP3, ENPP7, EPHA1, EPHA10, EPHA2, EPHA3, EPHA4, EPHA5
EPHA6, EPHA7, EPHA8, EPHB1, EPHB2, EPHB3, EPHB4, EPHB6, EPOR, ERBB2, ERBB3, ERBB4, ESR1, ESR2, ESRRA, ESRRB, ESRRG, EVI2A, F11R, F2, F2R, F2RL1, F2RL2, F2RL3, F3, FAP, FAS, FBLN5, FCAMR, FCAR, FCER1A, FCER1G, FCER2, FCGR1A, FCGR1BP, FCGR2A, FCGR2B, FCGR2C, FCGR3A, FCGR3B, FCGRT, FCN1, FCRL1, FCRL2, FCRL3, FCRL4, FCRL5, FFAR1, FFAR2, FFAR3
FFAR4, FGF13, FGFR1, FGFR2, FGFR3, FGFR4, FGFRL1, FLT1, FLT3, FLT4, FLVCR1, FOLR1, FOLR2, FOLR3, FPR1, FPR2, FPR3, FSHR, FZD1, FZD10, FZD2, FZD3, FZD4, FZD5, FZD6, FZD7, FZD8, FZD9, GABBR1, GABBR2, GABRA1, GABRA2, GABRA3, GABRA4, GABRA5, GABRA6, GABRB1, GABRB2, GABRB3, GABRD, GABRE, GABRG1, GABRG2, GABRG3, GABRP, GABRQ, GABRR1, GABRR2, GABRR3, GALR1
GALR2, GALR3, GAS1, GCGR, GET1, GFRA1, GFRA2, GFRA3, GFRA4, GFRAL, GGT5, GHR, GHRHR, GHSR, GIPR, GLP1R, GLP2R, GLRA1, GLRA2, GLRA3, GLRB, GNRHR, GNRHR2, GP1BA, GP1BB, GP6, GPA33, GPBAR1, GPNMB, GPR101, GPR119, GPR12, GPR132, GPR135, GPR139, GPR141, GPR142, GPR143, GPR146, GPR148, GPR149, GPR15, GPR150, GPR151, GPR152, GPR153, GPR156, GPR157, GPR158, GPR160
GPR161, GPR162, GPR17, GPR171, GPR173, GPR174, GPR176, GPR179, GPR18, GPR182, GPR183, GPR19, GPR20, GPR21, GPR22, GPR25, GPR26, GPR27, GPR3, GPR31, GPR32, GPR32P1, GPR33, GPR34, GPR35, GPR37, GPR37L1, GPR39, GPR4, GPR42, GPR45, GPR50, GPR52, GPR55, GPR6, GPR61, GPR62, GPR63, GPR65, GPR68, GPR75, GPR78, GPR82, GPR83, GPR84, GPR85, GPR87, GPR88, GPRC5A, GPRC5B
GPRC5C, GPRC5D, GPRC6A, GRIA1, GRIA2, GRIA3, GRIA4, GRID1, GRID2, GRIK1, GRIK2, GRIK3, GRIK4, GRIK5, GRIN1, GRIN2A, GRIN2B, GRIN2C, GRIN2D, GRIN3A, GRIN3B, GRIP1, GRK2, GRM1, GRM2, GRM3, GRM4, GRM5, GRM6, GRM7, GRM8, GRPR, GUCY1A1, GUCY1B1, GUCY2C, GUCY2D, GUCY2F, GYPA, HAVCR1, HBEGF, HCAR1, HCAR2, HCAR3, HCRTR1, HCRTR2, HCST, HFE, HHIPL1, HJV, HLA-A
HLA-B, HLA-C, HLA-DOA, HLA-DOB, HLA-DPA1, HLA-DQA1, HLA-DQA2, HLA-DQB1, HLA-DQB2, HLA-DRA, HLA-DRB1, HLA-DRB3, HLA-E, HLA-F, HLA-G, HNF4A, HNF4G, HRH1, HRH2, HRH3, HRH4, HS6ST3, HTR1A, HTR1B, HTR1D, HTR1E, HTR1F, HTR2A, HTR2B, HTR2C, HTR3A, HTR3B, HTR3C, HTR3D, HTR3E, HTR4, HTR5A, HTR6, HTR7, HYAL2, ICAM1, ICAM2, ICAM3, ICAM4, ICAM5, ICOSLG, IFI27L2, IFNAR1, IFNAR2, IFNGR1
IFNGR2, IFNL1, IFNLR1, IGF1R, IGF2R, IGFLR1, IGHA1, IGHD, IGHM, IGSF1, IGSF11, IGSF6, IL10RA, IL10RB, IL11RA, IL12B, IL12RB1, IL12RB2, IL13RA1, IL13RA2, IL15RA, IL17RA, IL17RB, IL17RC, IL17RD, IL17RE, IL18R1, IL18RAP, IL1R1, IL1R2, IL1RAP, IL1RAPL1, IL1RAPL2, IL1RL1, IL1RL2, IL20RA, IL20RB, IL21R, IL22RA1, IL22RA2, IL23R, IL27RA, IL2RA, IL2RB, IL2RG, IL31RA, IL3RA, IL4R, IL5RA, IL6
IL6R, IL6ST, IL7R, IL9R, ILDR1, IMPG2, INSR, INSRR, ITGA1, ITGA10, ITGA11, ITGA2, ITGA2B, ITGA3, ITGA4, ITGA5, ITGA6, ITGA7, ITGA8, ITGA9, ITGAD, ITGAE, ITGAL, ITGAM, ITGAV, ITGAX, ITGB1, ITGB2, ITGB3, ITGB4, ITGB5, ITGB6, ITGB7, ITGB8, ITLN1, ITPR2, ITPR3, IZUMO1, IZUMO1R, JAG1, JAG2, JAM3, JAML, KCNA5, KCNH1, KCNH2, KCNH3, KCNH4, KCNH5, KCNH8
KCNJ10, KCNJ8, KCTD16, KCTD8, KDR, KIR2DL1, KIR2DL2, KIR2DL3, KIR2DL4, KIR2DL5A, KIR2DL5B, KIR2DS1, KIR2DS2, KIR2DS3, KIR2DS4, KIR2DS5, KIR3DL1, KIR3DL2, KIR3DL3, KIR3DS1, KISS1R, KIT, KL, KLB, KLRB1, KLRC1, KLRC2, KLRC3, KLRD1, KLRF1, KLRF2, KLRG1, KLRK1, L1CAM, LAG3, LAIR1, LAMA5, LANCL1, LDLR, LDLRAD2, LDLRAD3, LEPR, LGALS3BP, LGR4, LGR5, LGR6, LHCGR, LIFR, LILRA1, LILRA2
LILRA3, LILRB1, LILRB2, LILRB3, LILRB4, LILRB5, LINGO1, LMBR1L, LOXL2, LOXL3, LOXL4, LPAR1, LPAR2, LPAR3, LPAR4, LPAR5, LPAR6, LRP1, LRP12, LRP1B, LRP2, LRP4, LRP5, LRP5L, LRP6, LRP8, LRPAP1, LRRC4, LRRC4B, LRRN2, LSR, LTB4R, LTB4R2, LTBP1, LTBP4, LTK, LVRN, LY6H, LY75, LY9, LY96, LYPD1, LYPD2, LYPD4, LYVE1, M6PR, MADCAM1, MAG, MARCO, MAS1
MAS1L, MC1R, MC2R, MC3R, MC4R, MC5R, MCHR1, MCHR2, MCOLN1, MDGA1, MEGF8, MELTF, MERTK, MET, MICA, MICB, MLNR, MMD, MPIG6B, MPL, MR1, MRAP, MRAP2, MRC1, MRGPRD, MRGPRE, MRGPRF, MRGPRG, MRGPRX1, MRGPRX2, MRGPRX3, MRGPRX4, MS4A1, MS4A2, MSR1, MST1R, MTNR1A, MTNR1B, MUSK, MXRA7, MYADM, NCKAP1L, NCR1, NCR2, NCR3, NECTIN1, NECTIN2, NEO1, NETO1, NETO2
NFAM1, NFASC, NGFR, NISCH, NLGN1, NLGN2, NLGN3, NLGN4X, NLGN4Y, NMBR, NMUR1, NMUR2, NOTCH1, NOTCH2, NOTCH3, NOTCH4, NPBWR1, NPBWR2, NPC1L1, NPFFR1, NPFFR2, NPNT, NPR1, NPR2, NPR3, NPSR1, NPTN, NPTXR, NPY, NPY1R, NPY2R, NPY4R, NPY5R, NR0B1, NR0B2, NR1D1, NR1D2, NR1H2, NR1H3, NR1H4, NR1I2, NR1I3, NR2C1, NR2C2, NR2E1, NR2E3, NR2F1, NR2F2, NR2F6, NR3C1
NR3C2, NR4A1, NR4A2, NR4A3, NR5A1, NR5A2, NR6A1, NRN1, NRN1L, NRP1, NRP2, NRXN1, NRXN2, NRXN3, NTNG1, NTNG2, NTRK1, NTRK2, NTRK3, NTSR1, NTSR2, OGFR, OGFRL1, OLFM1, OLFM2, OLFM3, OLR1, OMG, OPCML, OPN1LW, OPN1MW, OPN1MW2, OPN1SW, OPN3, OPN4, OPN5, OPRD1, OPRK1, OPRL1, OPRM1, OR10A2, OR10A3, OR10A4, OR10A5, OR10A6, OR10A7, OR10AC1, OR10AD1, OR10AG1, OR10C1
OR10D3, OR10D4P, OR10G2, OR10G3, OR10G4, OR10G6, OR10G7, OR10G8, OR10G9, OR10H1, OR10H2, OR10H3, OR10H4, OR10H5, OR10J1, OR10J3, OR10J4, OR10J5, OR10J6P, OR10K1, OR10K2, OR10P1, OR10Q1, OR10R2, OR10S1, OR10T2, OR10V1, OR10W1, OR10X1, OR10Z1, OR11A1, OR11G2, OR11H1, OR11H12, OR11H2, OR11H4, OR11H6, OR11H7, OR11L1, OR12D2, OR12D3, OR13A1, OR13C2, OR13C3, OR13C4, OR13C5, OR13C6P, OR13C8, OR13C9, OR13D1
OR13F1, OR13G1, OR13H1, OR13J1, OR14A16, OR14A2, OR14C36, OR14I1, OR14J1, OR14K1, OR14L1, OR1A1, OR1A2, OR1B1, OR1C1, OR1D2, OR1D4, OR1D5, OR1E1, OR1E2, OR1E3, OR1F1, OR1F12P, OR1F2P, OR1G1, OR1I1, OR1J1, OR1J2, OR1J4, OR1K1, OR1L1, OR1L3, OR1L4, OR1L6, OR1L8, OR1M1, OR1N1, OR1N2, OR1P1, OR1Q1, OR1S1, OR1S2, OR2A1, OR2A12, OR2A14, OR2A2, OR2A25, OR2A4, OR2A5, OR2A7
OR2AE1, OR2AG1, OR2AG2, OR2AJ1, OR2AK2, OR2AP1, OR2AT4, OR2B11, OR2B2, OR2B3, OR2B6, OR2B8, OR2C1, OR2C3, OR2D2, OR2D3, OR2F1, OR2F2, OR2G2, OR2G3, OR2G6, OR2H1, OR2H2, OR2I1, OR2J1, OR2J2, OR2J3, OR2K2, OR2L13, OR2L2, OR2L3, OR2L5, OR2L8, OR2M2, OR2M3, OR2M4, OR2M5, OR2M7, OR2S2, OR2T1, OR2T10, OR2T11, OR2T12, OR2T2, OR2T27, OR2T29, OR2T3, OR2T33, OR2T34, OR2T35
OR2T4, OR2T5, OR2T6, OR2T7, OR2T8, OR2V1, OR2V2, OR2W1, OR2W3, OR2W5P, OR2W6P, OR2Y1, OR2Z1, OR3A1, OR3A2, OR3A3, OR3A4P, OR4A15, OR4A16, OR4A47, OR4A4P, OR4A5, OR4A8, OR4B1, OR4C11, OR4C12, OR4C13, OR4C15, OR4C16, OR4C3, OR4C45, OR4C46, OR4C5, OR4C6, OR4D1, OR4D10, OR4D11, OR4D2, OR4D5, OR4D6, OR4D9, OR4E1, OR4E2, OR4F15, OR4F17, OR4F21, OR4F3, OR4F4, OR4F5, OR4F6
OR4K1, OR4K13, OR4K14, OR4K15, OR4K17, OR4K2, OR4K3, OR4K5, OR4L1, OR4M1, OR4M2, OR4N2, OR4N4, OR4N5, OR4P4, OR4Q2, OR4Q3, OR4S1, OR4S2, OR4X1, OR4X2, OR51A2, OR51A4, OR51A7, OR51B2, OR51B4, OR51B5, OR51B6, OR51D1, OR51E1, OR51E2, OR51F1, OR51F2, OR51G1, OR51G2, OR51H1, OR51I1, OR51I2, OR51J1, OR51L1, OR51M1, OR51Q1, OR51S1, OR51T1, OR51V1, OR52A1, OR52A4P, OR52A5, OR52B2, OR52B4
OR52B6, OR52D1, OR52E1, OR52E2, OR52E4, OR52E5, OR52E6, OR52E8, OR52H1, OR52I1, OR52I2, OR52J3, OR52K1, OR52K2, OR52L1, OR52L2P, OR52M1, OR52N1, OR52N2, OR52N4, OR52N5, OR52P1, OR52R1, OR52W1, OR52Z1P, OR56A1, OR56A3, OR56A4, OR56A5, OR56B1, OR56B2, OR56B4, OR5A1, OR5A2, OR5AC1, OR5AC2, OR5AK2, OR5AK3P, OR5AL1, OR5AN1, OR5AP2, OR5AR1, OR5AS1, OR5AU1, OR5B12, OR5B17, OR5B2, OR5B21, OR5B3, OR5C1
OR5D13, OR5D14, OR5D16, OR5D18, OR5F1, OR5G3, OR5H1, OR5H14, OR5H15, OR5H2, OR5H6, OR5I1, OR5J2, OR5K1, OR5K2, OR5K3, OR5K4, OR5L1, OR5L2, OR5M1, OR5M10, OR5M11, OR5M3, OR5M8, OR5M9, OR5P2, OR5P3, OR5T1, OR5T2, OR5T3, OR5V1, OR5W2, OR6A2, OR6B1, OR6B2, OR6B3, OR6C1, OR6C2, OR6C3, OR6C4, OR6C6, OR6C65, OR6C68, OR6C70, OR6C74, OR6C75, OR6C76, OR6F1, OR6J1, OR6K2
OR6K3, OR6K6, OR6M1, OR6N1, OR6N2, OR6P1, OR6Q1, OR6S1, OR6T1, OR6V1, OR6X1, OR6Y1, OR7A10, OR7A17, OR7A2P, OR7A5, OR7C1, OR7C2, OR7D2, OR7D4, OR7E24, OR7G1, OR7G2, OR7G3, OR8A1, OR8B12, OR8B2, OR8B3, OR8B4, OR8B8, OR8D1, OR8D2, OR8D4, OR8G1, OR8G2P, OR8G3, OR8G5, OR8H1, OR8H2, OR8H3, OR8I2, OR8J1, OR8J3, OR8K1, OR8K3, OR8K5, OR8S1, OR8U1, OR8U3, OR8U8
OR8U9, OR9A1P, OR9A2, OR9A4, OR9G1, OR9G4, OR9G9, OR9I1, OR9K2, OR9Q1, OR9Q2, OSCAR, OSMR, OXER1, OXGR1, OXTR, P2RX1, P2RX2, P2RX3, P2RX4, P2RX5, P2RX6, P2RX7, P2RY1, P2RY10, P2RY11, P2RY12, P2RY13, P2RY14, P2RY2, P2RY4, P2RY6, P2RY8, PANX1, PAQR3, PAQR4, PAQR5, PAQR6, PAQR7, PAQR8, PAQR9, PDCD1LG2, PDGFRA, PDGFRB, PDGFRL, PGR, PGRMC2, PIGR, PILRA, PILRB
PKD1L3, PKD2L1, PKHD1, PKHD1L1, PLA2R1, PLAUR, PLPP3, PLSCR4, PLXDC1, PLXDC2, PLXNA1, PLXNA2, PLXNA3, PLXNA4, PLXNB1, PLXNB2, PLXNB3, PLXNC1, PLXND1, PPARA, PPARD, PPARG, PRG4, PRLHR, PRLR, PROCR, PROKR1, PROKR2, PRSS21, PTAFR, PTCH1, PTCH2, PTCHD1, PTCHD3, PTCHD4, PTGDR, PTGDR2, PTGER1, PTGER2, PTGER3, PTGER4, PTGFR, PTGIR, PTH1R, PTH2R, PTK7, PTN, PTPRA, PTPRB, PTPRC
PTPRCAP, PTPRD, PTPRE, PTPRF, PTPRG, PTPRH, PTPRJ, PTPRK, PTPRM, PTPRN2, PTPRO, PTPRR, PTPRS, PTPRT, PTPRU, PTPRZ1, PVR, QRFPR, RAET1E, RAET1G, RAET1L, RAMP1, RAMP2, RAMP3, RARA, RARB, RARG, RDH8, REEP2, RELN, RELT, RET, RGMA, RGMB, RGR, RHO, ROBO1, ROBO2, ROBO4, ROR1, ROR2, RORA, RORB, RORC, ROS1, RPSA, RPSA2, RRH, RTN4R, RTN4RL1
RTN4RL2, RTP1, RTP2, RTP3, RTP4, RXFP1, RXFP2, RXFP3, RXFP4, RXRA, RXRB, RXRG, RYK, RYR1, RYR2, S1PR1, S1PR2, S1PR3, S1PR4, S1PR5, SBSPON, SCARA5, SCARB1, SCARF1, SCARF2, SCN3B, SCTR, SDC4, SELE, SELPLG, SEMA3A, SEMA3B, SEMA3C, SEMA3D, SEMA3E, SEMA3F, SEMA3G, SEMA4A, SEMA4B, SEMA4C, SEMA4D, SEMA4F, SEMA4G, SEMA5A, SEMA5B, SEMA6A, SEMA6B, SEMA6C, SEMA6D, SEMA7A
SHISA6, SHISA9, SIGLEC7, SIGLEC8, SIGMAR1, SLAMF1, SLAMF6, SLAMF7, SLAMF8, SLAMF9, SLC1A5, SLC20A1, SLC20A2, SLC22A17, SLC2A2, SLC39A1, SLC40A1, SLC52A1, SLC52A2, SLC7A1, SLITRK5, SMIM43, SMO, SORCS1, SORCS2, SORCS3, SORL1, SORT1, SPACA4, SPN, SPRN, SSC4D, SSC5D, SSTR1, SSTR2, SSTR3, SSTR4, SSTR5, STAB1, STAB2, STOML2, STRA6, SUCNR1, SUSD2, SV2A, SYNDIG1, TAAR1, TAAR2, TAAR3P, TAAR5
TAAR6, TAAR8, TAAR9, TACR1, TACR2, TACR3, TACSTD2, TAOK2, TAPT1, TAS1R1, TAS1R2, TAS1R3, TAS2R1, TAS2R10, TAS2R13, TAS2R14, TAS2R16, TAS2R19, TAS2R20, TAS2R3, TAS2R30, TAS2R31, TAS2R38, TAS2R39, TAS2R4, TAS2R40, TAS2R41, TAS2R42, TAS2R43, TAS2R45, TAS2R46, TAS2R5, TAS2R50, TAS2R60, TAS2R7, TAS2R8, TAS2R9, TBXA2R, TEK, TFR2, TFRC, TGFBR1, TGFBR2, TGFBR3, THBD, THRA, THRB, THY1, TIE1, TIGIT
TINAG, TINAGL1, TLR1, TLR10, TLR2, TLR3, TLR4, TLR5, TLR6, TLR7, TLR8, TLR9, TM2D1, TM7SF2, TMED1, TMEM123, TMEM219, TMEM52B, TMIGD2, TMPRSS13, TMPRSS15, TMPRSS2, TMPRSS3, TMPRSS4, TMPRSS5, TNFRSF10A, TNFRSF10B, TNFRSF10C, TNFRSF10D, TNFRSF11A, TNFRSF11B, TNFRSF12A, TNFRSF13B, TNFRSF13C, TNFRSF14, TNFRSF17, TNFRSF18, TNFRSF19, TNFRSF1A, TNFRSF1B, TNFRSF21, TNFRSF25, TNFRSF4, TNFRSF6B, TNFRSF8, TNFRSF9, TNFSF11, TPRA1, TRABD2B, TRAC
TRAF2, TRAT1, TRBC1, TRBV12-3, TRDN, TREM1, TREM2, TREML1, TREML2, TRGC2, TRGV3, TRGV9, TRHR, TRIL, TRPC1, TRPC7, TRPM1, TRPM5, TRPM7, TRPM8, TRPV1, TRPV3, TRPV4, TSHR, TSPAN14, TSPAN15, TSPAN32, TSPAN33, TSPAN4, TSPAN5, TSPAN8, TUB, TYRO3, ULBP3, UNC13B, UNC5A, UNC5C, UTS2R, VAC14, VCAM1, VDR, VIPR1, VIPR2, VLDLR, VN1R1, VN1R17P, VN1R2, VN1R3, VN1R4, VN1R5
VPREB1, VSTM1, VSTM2B, VTCN1, VTN, VWC2, VWC2L, WNT4, WSCD2, XCR1, XPR1, ZACN, ZFYVE27, ZNRF3, ZP2, ZP3, ZP4